Organism: Homo sapiens

Regulation collected from pathway and interaction resources:
1. ATM (Serine-protein kinase ATM) acts on [this gene product] [SPIKE; PMID 17525332]
2. AR (Androgen receptor) regulates transcription of [this gene product] [HTRIdb; PMID 20610535]

Intercellular roles and location: intracellular, transmembrane

Target: PRR14L
Identifier: Q5THK1
Protein name: Protein PRR14L